MNXR171614: reaction in the MetaNetX namespace

Reaction: UDP + myricetin 3-O-alpha-L-rhamnoside + H(+) = UDP-beta-L-rhamnose + myricetin
Mass and charge balanced.
Compounds:
- UDP (MNXM1102128; chebi:58223), C9H11N2O12P2, charge -3, SMILES O=C1C=CN([C@@H]2O[C@H](COP(=O)([O-])OP(=O)([O-])[O-])[C@@H](O)[C@H]2O)C(=O)N1
- myricetin 3-O-alpha-L-rhamnoside (MNXM1370956; chebi:144432), C21H19O12, charge -1, SMILES C[C@@H]1O[C@@H](OC2=C(C3=CC(O)=C(O)C(O)=C3)OC3=C(C2=O)C(O)=CC([O-])=C3)[C@H](O)[C@H](O)[C@H]1O
- H(+) (MNXM1; mnx:PROTON), H, charge 1, SMILES [H+]
- UDP-beta-L-rhamnose (MNXM1104675; chebi:83836), C15H22N2O16P2, charge -2, SMILES C[C@@H]1O[C@H](OP(=O)([O-])OP(=O)([O-])OC[C@H]2O[C@@H](N3C=CC(=O)NC3=O)[C@H](O)[C@@H]2O)[C@H](O)[C@H](O)[C@H]1O
- myricetin (MNXM1936; chebi:58395), C15H9O8, charge -1, SMILES O=C1C([O-])=C(C2=CC(O)=C(O)C(O)=C2)OC2=C1C(O)=CC(O)=C2

The same reaction in each source database:
- Rhea 61144: myricetin + UDP-beta-L-rhamnose = myricetin 3-O-alpha-L-rhamnoside + UDP + H(+)
